# Vidarabine Drug Metabolism Action Pathway (PW144325)

Organism: Homo sapiens
Category: Drug Action

## Compounds and other labels in the diagram
Vidarabine